Organism: Homo sapiens
Source: OmniPath curated transcription factor targets

Targets, with the resources that list them (1):
- HOXA10 (homeobox A10): CollecTRI, DoRothEA, ExTRI, GEREDB, GOA, TRRUST; PMID 16049025

Transcription factor: GZF1 (GDNF inducible zinc finger protein 1)
